Curated chemical-gene interactions, Comparative Toxicogenomics Database (part 19 of 37)
Organism: Rattus norvegicus

- [FH535 co-treated with the compound] results in decreased expression of LEF1 mRNA (PMID 25381574)
- [the compound co-treated with bisphenol F co-treated with bisphenol S] results in decreased expression of LENG1 mRNA (PMID 36041667)
- [the compound co-treated with Genistein] results in decreased methylation of LENG1 gene (PMID 28505145)
- the compound results in increased expression of and results in increased secretion of LEP protein (PMID 32339907)
- Resveratrol inhibits the reaction [the compound results in decreased expression of LEP protein] (PMID 37570835)
- [the compound co-treated with Estradiol] results in decreased expression of LEPR mRNA (PMID 26496021)
- [the compound co-treated with Genistein] results in decreased methylation of LFNG gene (PMID 28505145)
- [the compound co-treated with bisphenol F co-treated with bisphenol S] results in increased expression of LGALS3BP mRNA (PMID 36041667)
- [the compound co-treated with Estradiol] results in increased expression of LGALS4 mRNA (PMID 26496021)
- [the compound co-treated with Estradiol] results in increased expression of LGALS9 mRNA (PMID 26496021)
- [the compound co-treated with bisphenol F co-treated with bisphenol S] results in decreased expression of LGI3 mRNA (PMID 36041667)
- [the compound co-treated with Estradiol] results in increased expression of LGR4 mRNA (PMID 26496021)
- 4-nonylphenol inhibits the reaction [the compound results in increased secretion of LHB protein] (PMID 30228064)
- [the compound co-treated with tributyltin] results in increased secretion of LHB protein (PMID 31129395)
- the compound inhibits the reaction [4-nonylphenol results in increased secretion of LHB protein] (PMID 30228064)
- the compound inhibits the reaction [Estradiol results in increased secretion of LHB protein] (PMID 20951796)
- the compound promotes the reaction [Estradiol results in increased secretion of LHB protein] (PMID 21303948)
- Fluvastatin inhibits the reaction [the compound results in decreased expression of LHB protein] (PMID 35465754)
- Fluvastatin promotes the reaction [taxifolin inhibits the reaction [the compound results in decreased expression of LHB protein]] (PMID 35465754)
- p-271 peptide inhibits the reaction [the compound promotes the reaction [Estradiol results in increased secretion of LHB protein]] (PMID 21303948)
- p-coumaric acid inhibits the reaction [the compound results in decreased expression of LHB protein] (PMID 38513920)
- taxifolin inhibits the reaction [the compound results in decreased expression of LHB protein] (PMID 35465754)
- taxifolin promotes the reaction [Fluvastatin inhibits the reaction [the compound results in decreased expression of LHB protein]] (PMID 35465754)
- the compound promotes the reaction [Gonadotropins, Equine results in increased expression of LHCGR mRNA] (PMID 28648634)
- [the compound co-treated with Estradiol] results in decreased expression of LHFPL1 mRNA (PMID 26496021)
- [the compound co-treated with Genistein] results in increased methylation of LHFPL6 gene (PMID 28505145)
- [the compound co-treated with Diethylhexyl Phthalate co-treated with Dibutyl Phthalate] affects the methylation of LHX4 promoter (PMID 23359474)
- [the compound co-treated with Diethylhexyl Phthalate co-treated with Dibutyl Phthalate] affects the methylation of LHX6 promoter (PMID 23359474)
- [the compound co-treated with Estradiol] results in increased expression of LIFR mRNA (PMID 26496021)
- [the compound co-treated with Estradiol] results in decreased expression of LIG4 mRNA (PMID 26496021)
- [the compound co-treated with bisphenol F co-treated with bisphenol S] results in decreased expression of LIMCH1 mRNA (PMID 36041667)
- [the compound co-treated with bisphenol F co-treated with bisphenol S] results in decreased expression of LIMD2 mRNA (PMID 36041667)
- [the compound co-treated with Estradiol] results in increased expression of LIMD2 mRNA (PMID 26496021)
- [the compound co-treated with bisphenol F co-treated with bisphenol S] results in decreased expression of LIMK1 mRNA (PMID 36041667)
- [the compound co-treated with enzacamene co-treated with octylmethoxycinnamate co-treated with butylparaben] results in increased expression of LIN7A mRNA (PMID 25607892)
- [the compound co-treated with bisphenol F co-treated with bisphenol S] results in increased expression of LIN7B mRNA (PMID 36041667)
- [the compound co-treated with bisphenol F co-treated with bisphenol S] results in decreased expression of LINGO1 mRNA (PMID 36041667)
- [the compound co-treated with Testosterone] results in increased expression of LINS1 mRNA (PMID 26496021)
- the compound promotes the reaction [Fructose results in decreased expression of LIPE mRNA] (PMID 31661889)
- the compound promotes the reaction [Fructose results in decreased expression of LIPE protein] (PMID 31661889)
- Fructose promotes the reaction [the compound results in decreased expression of LIPE mRNA] (PMID 31661889)
- Fructose promotes the reaction [the compound results in decreased expression of LIPE protein] (PMID 31661889)
- lithospermate B inhibits the reaction [the compound results in decreased phosphorylation of LIPE protein] (PMID 34165232)
- [the compound co-treated with Estradiol] results in decreased expression of LIPOGENIN mRNA (PMID 26496021)
- [the compound co-treated with Estradiol] results in increased expression of LIX1 mRNA (PMID 26496021)
- [the compound co-treated with bisphenol F co-treated with bisphenol S] results in increased expression of LMBR1L mRNA (PMID 36041667)
- [the compound co-treated with bisphenol F co-treated with bisphenol S] results in decreased expression of LMBRD2 mRNA (PMID 36041667)
- [the compound co-treated with bisphenol F co-treated with bisphenol S] results in decreased expression of LMLN mRNA (PMID 36041667)
- [the compound co-treated with Estradiol] results in increased expression of LMNB1 mRNA (PMID 26496021)
- [the compound co-treated with bisphenol F co-treated with bisphenol S] results in decreased expression of LMO1 mRNA (PMID 36041667)
- [the compound co-treated with Genistein] results in increased methylation of LMX1A gene (PMID 28505145)
- [the compound co-treated with bisphenol F co-treated with bisphenol S] results in increased expression of LNP1 mRNA (PMID 36041667)
- [the compound co-treated with Testosterone] results in increased expression of LNX1 mRNA (PMID 26496021)
- [the compound co-treated with tributyltin] results in decreased expression of LONP1 mRNA (PMID 31129395)
- [the compound co-treated with Testosterone] results in increased expression of LOX mRNA (PMID 26496021)
- [the compound co-treated with bisphenol F co-treated with bisphenol S] results in decreased expression of LPCAT1 mRNA (PMID 36041667)
- [the compound co-treated with Estradiol] results in decreased expression of LPCAT3 mRNA (PMID 26496021)
- [the compound co-treated with bisphenol F co-treated with bisphenol S] results in increased expression of LPCAT4 mRNA (PMID 36041667)
- [the compound co-treated with bisphenol F co-treated with bisphenol S] results in decreased expression of LPGAT1 mRNA (PMID 36041667)
- lithospermate B inhibits the reaction [the compound results in increased expression of LPL mRNA] (PMID 34165232)
- the compound promotes the reaction [Dietary Fats results in increased activity of LPO protein] (PMID 35945320)
- [the compound co-treated with Testosterone] results in decreased expression of LRAT mRNA (PMID 26496021)
- [the compound co-treated with tributyltin] results in increased expression of LRCH2 mRNA (PMID 31129395)
- [the compound co-treated with bisphenol F co-treated with bisphenol S] results in decreased expression of LRFN1 mRNA (PMID 36041667)
- [the compound co-treated with bisphenol F co-treated with bisphenol S] results in decreased expression of LRFN4 mRNA (PMID 36041667)
- [the compound co-treated with Estradiol] results in increased expression of LRFN4 mRNA (PMID 26496021)
- [the compound co-treated with Testosterone] results in increased expression of LRFN4 mRNA (PMID 26496021)
- [the compound co-treated with Diethylhexyl Phthalate co-treated with Dibutyl Phthalate] affects the methylation of LRG1 promoter (PMID 23359474)
- [the compound co-treated with Estradiol] results in increased expression of LRIF1 mRNA (PMID 26496021)
- [the compound co-treated with Estradiol] results in increased expression of LRIG3 mRNA (PMID 26496021)
- [the compound co-treated with bisphenol F co-treated with bisphenol S] results in decreased expression of LRP1 mRNA (PMID 36041667)
- [the compound co-treated with tributyltin] results in increased expression of LRP11 mRNA (PMID 31129395)
- [the compound co-treated with bisphenol F co-treated with bisphenol S] results in increased expression of LRP3 mRNA (PMID 36041667)
- [the compound co-treated with Estradiol] results in decreased expression of LRP5 mRNA (PMID 26496021)
- Curcumin inhibits the reaction [the compound results in decreased expression of LRP5 mRNA] (PMID 25963729)
- Curcumin inhibits the reaction [the compound results in decreased expression of LRP6 mRNA] (PMID 25963729)
- [the compound co-treated with Testosterone] results in increased expression of LRRC1 mRNA (PMID 26496021)
- [the compound co-treated with bisphenol F co-treated with bisphenol S] results in decreased expression of LRRC2 mRNA (PMID 36041667)
- [the compound co-treated with bisphenol F co-treated with bisphenol S] results in increased expression of LRRC25 mRNA (PMID 36041667)
- [the compound co-treated with bisphenol F co-treated with bisphenol S] results in increased expression of LRRC31 mRNA (PMID 36041667)
- [the compound co-treated with Estradiol] results in increased expression of LRRC34 mRNA (PMID 26496021)
- [the compound co-treated with bisphenol F co-treated with bisphenol S] results in decreased expression of LRRC4 mRNA (PMID 36041667)
- [the compound co-treated with bisphenol F co-treated with bisphenol S] results in decreased expression of LRRC43 mRNA (PMID 36041667)
- [the compound co-treated with Estradiol] results in increased expression of LRRC49 mRNA (PMID 26496021)
- [the compound co-treated with Genistein] results in increased methylation of LRRC52 gene (PMID 28505145)
- [the compound co-treated with Testosterone] results in decreased expression of LRRC69 mRNA (PMID 26496021)
- [the compound co-treated with tributyltin] results in increased expression of LRRC69 mRNA (PMID 31129395)
- [the compound co-treated with bisphenol F co-treated with bisphenol S] results in decreased expression of LRRC75B mRNA (PMID 36041667)
- [the compound co-treated with tributyltin] results in increased expression of LRRD1 mRNA (PMID 31129395)
- [the compound co-treated with bisphenol F co-treated with bisphenol S] results in increased expression of LRRN3 mRNA (PMID 36041667)
- [the compound co-treated with Estradiol] results in increased expression of LRRN4CL mRNA (PMID 26496021)
- [the compound co-treated with bisphenol F co-treated with bisphenol S] results in decreased expression of LRRTM4 mRNA (PMID 36041667)
- [the compound co-treated with tributyltin] results in decreased expression of LSM2 mRNA (PMID 31129395)
- [the compound co-treated with bisphenol F co-treated with bisphenol S] results in increased expression of LTBP3 mRNA (PMID 36041667)
- [the compound co-treated with Estradiol] results in decreased expression of LTV1 mRNA (PMID 26496021)
- [the compound co-treated with bisphenol F co-treated with bisphenol S] results in increased expression of LXN mRNA (PMID 36041667)
- [the compound co-treated with tributyltin] results in increased expression of LY49I4 mRNA (PMID 31129395)
- [the compound co-treated with Testosterone] results in increased expression of LY6C mRNA (PMID 26496021)
- [the compound co-treated with bisphenol F co-treated with bisphenol S] results in increased expression of LY6E mRNA (PMID 36041667)
- [the compound co-treated with bisphenol F co-treated with bisphenol S] results in decreased expression of LY6H mRNA (PMID 36041667)
- [the compound co-treated with Estradiol] results in increased expression of LYNX1 mRNA (PMID 26496021)
- [the compound co-treated with bisphenol F co-treated with bisphenol S] results in decreased expression of LYPLA2 mRNA (PMID 36041667)
- [the compound co-treated with Testosterone] results in increased expression of LYPLAL1 mRNA (PMID 26496021)
- [the compound co-treated with Testosterone] results in decreased expression of MAD2L1 mRNA (PMID 26496021)
- [the compound co-treated with Diethylhexyl Phthalate co-treated with Dibutyl Phthalate] affects the methylation of MAFF promoter (PMID 23359474)
- [the compound co-treated with tributyltin] results in decreased expression of MAGEA4 mRNA (PMID 31129395)
- [the compound co-treated with tributyltin] results in decreased expression of MAGEB18 mRNA (PMID 31129395)
- [the compound co-treated with Estradiol] results in decreased expression of MAGED2 mRNA (PMID 26496021)
- [the compound co-treated with Butter] affects the expression of MAGEE2 mRNA (PMID 28487351)
- [the compound co-treated with Estradiol] results in decreased expression of MAGI1 mRNA (PMID 26496021)
- [the compound co-treated with Diethylhexyl Phthalate co-treated with Dibutyl Phthalate] affects the methylation of MAGI2 promoter (PMID 23359474)
- [the compound co-treated with enzacamene co-treated with octylmethoxycinnamate co-treated with butylparaben co-treated with Androgen Antagonists co-treated with Acetaminophen] results in decreased expression of MAGI2 mRNA (PMID 25607892)
- [the compound co-treated with enzacamene co-treated with octylmethoxycinnamate co-treated with butylparaben] results in increased expression of MAGI2 mRNA (PMID 25607892)
- [the compound co-treated with Genistein] results in increased methylation of MANBAL gene (PMID 28505145)
- astragaloside A inhibits the reaction [the compound results in increased expression of MAOA protein] (PMID 33666843)
- [the compound co-treated with Testosterone] results in decreased expression of MAOA mRNA (PMID 26496021)
- the compound promotes the reaction [NG-Nitroarginine Methyl Ester results in increased activity of MAOA protein] (PMID 32172062)
- the compound promotes the reaction [NG-Nitroarginine Methyl Ester results in increased expression of MAOA protein] (PMID 32428650)
- [Fructose co-treated with the compound] results in increased expression of MAOA protein (PMID 26930160)
- naringin inhibits the reaction [[the compound co-treated with NG-Nitroarginine Methyl Ester] results in increased activity of MAOA protein] (PMID 32810514)
- naringin inhibits the reaction [the compound promotes the reaction [NG-Nitroarginine Methyl Ester results in increased activity of MAOA protein]] (PMID 32172062)
- naringin inhibits the reaction [the compound results in increased activity of MAOA protein] (PMID 32172062, 32810514)
- naringin inhibits the reaction [[NG-Nitroarginine Methyl Ester co-treated with the compound] results in increased expression of MAOA protein] (PMID 32428650)
- naringin inhibits the reaction [NG-Nitroarginine Methyl Ester promotes the reaction [the compound results in increased activity of MAOA protein]] (PMID 32172062)
- [NG-Nitroarginine Methyl Ester co-treated with the compound co-treated with naringin] results in increased expression of MAOA protein (PMID 32428650)
- [NG-Nitroarginine Methyl Ester co-treated with the compound] results in increased activity of MAOA protein (PMID 32810514)
- [NG-Nitroarginine Methyl Ester co-treated with the compound] results in increased expression of MAOA protein (PMID 32428650)
- NG-Nitroarginine Methyl Ester promotes the reaction [the compound results in increased activity of MAOA protein] (PMID 32172062)
- NG-Nitroarginine Methyl Ester promotes the reaction [the compound results in increased expression of MAOA protein] (PMID 32428650)
- Saponins inhibits the reaction [the compound results in increased expression of MAOA protein] (PMID 33666843)
- [the compound co-treated with bisphenol F co-treated with bisphenol S] results in increased expression of MAOB mRNA (PMID 36041667)
- [the compound co-treated with bisphenol F co-treated with bisphenol S] results in decreased expression of MAP1LC3A mRNA (PMID 36041667)
- [the compound co-treated with bisphenol F co-treated with bisphenol S] results in decreased expression of MAP1S mRNA (PMID 36041667)
- [the compound co-treated with bisphenol F co-treated with bisphenol S] results in decreased expression of MAP2K2 mRNA (PMID 36041667)
- [the compound co-treated with bisphenol F co-treated with bisphenol S] results in decreased expression of MAP3K10 mRNA (PMID 36041667)
- [the compound co-treated with bisphenol F co-treated with bisphenol S] results in decreased expression of MAP3K4 mRNA (PMID 36041667)
- [the compound co-treated with Estradiol] results in decreased expression of MAP3K5 mRNA (PMID 26496021)
- [the compound co-treated with tributyltin] results in increased expression of MAP3K7 mRNA (PMID 31129395)
- [the compound co-treated with bisphenol F co-treated with bisphenol S] results in increased expression of MAP4K4 mRNA (PMID 36041667)
- 2-(2-amino-3-methoxyphenyl)-4H-1-benzopyran-4-one inhibits the reaction [the compound results in increased phosphorylation of MAPK1 protein] (PMID 21574817, 27025157)
- 4-(6-bromo-1,3-benzodioxol-5-yl)-3a,4,5,9b-3H-cyclopenta(c)quinoline inhibits the reaction [the compound results in increased phosphorylation of MAPK1 protein] (PMID 30677511)
- afimoxifene inhibits the reaction [[the compound co-treated with Glutamic Acid] results in increased phosphorylation of MAPK1 protein] (PMID 30707916)
- the compound affects the reaction [Estradiol affects the phosphorylation of MAPK1 protein] (PMID 20870566)
- the compound affects the reaction [Estriol affects the phosphorylation of MAPK1 protein] (PMID 20870566)
- the compound affects the reaction [Estrone affects the phosphorylation of MAPK1 protein] (PMID 20870566)
- [the compound co-treated with Glutamic Acid] results in increased phosphorylation of MAPK1 protein (PMID 30707916)
- the compound inhibits the reaction [[Dihydrotestosterone co-treated with Glutamic Acid] results in increased phosphorylation of MAPK1 protein] (PMID 30707916)
- the compound inhibits the reaction [[Estradiol co-treated with Glutamic Acid] results in increased phosphorylation of MAPK1 protein] (PMID 30707916)
- the compound inhibits the reaction [Estradiol results in increased phosphorylation of MAPK1 protein] (PMID 16123166)
- the compound inhibits the reaction [NGF protein results in increased phosphorylation of MAPK1 protein] (PMID 21871873)
- the compound results in decreased expression of and results in decreased phosphorylation of MAPK1 protein (PMID 26827910, 26862991)
- the compound results in increased expression of and results in increased phosphorylation of MAPK1 protein (PMID 17322771)
- crocin inhibits the reaction [the compound results in increased phosphorylation of MAPK1 protein] (PMID 28689058)
- Flutamide inhibits the reaction [[the compound co-treated with Glutamic Acid] results in increased phosphorylation of MAPK1 protein] (PMID 30707916)
- Fulvestrant inhibits the reaction [the compound results in increased phosphorylation of MAPK1 protein] (PMID 22230296, 27025157)
- Lycopene inhibits the reaction [the compound results in decreased expression of MAPK1 protein] (PMID 32153214)
- NF023 inhibits the reaction [the compound results in increased phosphorylation of MAPK1 protein] (PMID 22230296)
- Nystatin inhibits the reaction [the compound results in increased phosphorylation of MAPK1 protein] (PMID 22230296)
- Pertussis Toxin inhibits the reaction [the compound results in increased phosphorylation of MAPK1 protein] (PMID 22230296)
- Phytochemicals inhibits the reaction [the compound results in increased phosphorylation of MAPK1 protein] (PMID 22446810)
- [the compound co-treated with Genistein] results in increased methylation of MAPK10 gene (PMID 28505145)
- [the compound co-treated with Diethylhexyl Phthalate co-treated with Dibutyl Phthalate] affects the methylation of MAPK11 promoter (PMID 23359474)
- [the compound co-treated with bisphenol F co-treated with bisphenol S] results in decreased expression of MAPK13 mRNA (PMID 36041667)
- 2-(2-amino-3-methoxyphenyl)-4H-1-benzopyran-4-one inhibits the reaction [the compound results in increased phosphorylation of MAPK3 protein] (PMID 21574817, 27025157)
- 4-(6-bromo-1,3-benzodioxol-5-yl)-3a,4,5,9b-3H-cyclopenta(c)quinoline inhibits the reaction [the compound results in increased phosphorylation of MAPK3 protein] (PMID 30677511)
- afimoxifene inhibits the reaction [[the compound co-treated with Glutamic Acid] results in increased phosphorylation of MAPK3 protein] (PMID 30707916)
- the compound affects the reaction [Estradiol affects the phosphorylation of MAPK3 protein] (PMID 20870566)
- the compound affects the reaction [Estriol affects the phosphorylation of MAPK3 protein] (PMID 20870566)
- the compound affects the reaction [Estrone affects the phosphorylation of MAPK3 protein] (PMID 20870566)
- [the compound co-treated with Estradiol] results in increased expression of MAPK3 mRNA (PMID 26496021)
- [the compound co-treated with Glutamic Acid] results in increased phosphorylation of MAPK3 protein (PMID 30707916)
- the compound inhibits the reaction [[Dihydrotestosterone co-treated with Glutamic Acid] results in increased phosphorylation of MAPK3 protein] (PMID 30707916)
- the compound inhibits the reaction [[Estradiol co-treated with Glutamic Acid] results in increased phosphorylation of MAPK3 protein] (PMID 30707916)
- the compound inhibits the reaction [Estradiol results in increased phosphorylation of MAPK3 protein] (PMID 16123166)
- the compound inhibits the reaction [NGF protein results in increased phosphorylation of MAPK3 protein] (PMID 21871873)
- the compound results in decreased expression of and results in decreased phosphorylation of MAPK3 protein (PMID 26827910)
- crocin inhibits the reaction [the compound results in increased phosphorylation of MAPK3 protein] (PMID 28689058)
- Flutamide inhibits the reaction [[the compound co-treated with Glutamic Acid] results in increased phosphorylation of MAPK3 protein] (PMID 30707916)
- Fulvestrant inhibits the reaction [the compound results in increased phosphorylation of MAPK3 protein] (PMID 22230296, 27025157)
- NF023 inhibits the reaction [the compound results in increased phosphorylation of MAPK3 protein] (PMID 22230296)
- Nystatin inhibits the reaction [the compound results in increased phosphorylation of MAPK3 protein] (PMID 22230296)
- Pertussis Toxin inhibits the reaction [the compound results in increased phosphorylation of MAPK3 protein] (PMID 22230296)
- Phytochemicals inhibits the reaction [the compound results in increased phosphorylation of MAPK3 protein] (PMID 22446810)
- 18alpha-glycyrrhetinic acid inhibits the reaction [the compound results in increased expression of MAPK8 protein] (PMID 39722417)
- the compound results in increased expression of and results in increased phosphorylation of MAPK8 protein (PMID 17322771)
- [the compound co-treated with bisphenol F co-treated with bisphenol S] results in decreased expression of MAPK8IP1 mRNA (PMID 36041667)
- [the compound co-treated with Estradiol] results in increased expression of MAPK9 mRNA (PMID 26496021)
- [the compound co-treated with bisphenol F co-treated with bisphenol S] results in decreased expression of MAPKAPK2 mRNA (PMID 36041667)
- [the compound co-treated with bisphenol F co-treated with bisphenol S] results in decreased expression of MAPKBP1 mRNA (PMID 36041667)
- [the compound co-treated with bisphenol F co-treated with bisphenol S] results in increased expression of MAPRE2 mRNA (PMID 36041667)
- [the compound co-treated with Genistein] results in decreased methylation of MAPRE3 gene (PMID 28505145)
- [the compound co-treated with Genistein] results in increased methylation of MAPT gene (PMID 28505145)
- cyanidin inhibits the reaction [the compound results in increased phosphorylation of MAPT protein] (PMID 37843801)
- [the compound co-treated with Diethylhexyl Phthalate co-treated with Dibutyl Phthalate] affects the methylation of MARF1 promoter (PMID 23359474)
- [the compound co-treated with bisphenol F co-treated with bisphenol S] results in decreased expression of MARK1 mRNA (PMID 36041667)
- [the compound co-treated with bisphenol F co-treated with bisphenol S] results in decreased expression of MARK2 mRNA (PMID 36041667)
- [the compound co-treated with Estradiol] results in increased expression of MAS1 mRNA (PMID 26496021)
- [the compound co-treated with tributyltin] results in increased expression of MASP1 mRNA (PMID 31129395)
- [the compound co-treated with Estradiol] results in decreased expression of MAST4 mRNA (PMID 26496021)
- [the compound co-treated with bisphenol F co-treated with bisphenol S] results in increased expression of MAT2A mRNA (PMID 36041667)
- [the compound co-treated with Diethylhexyl Phthalate co-treated with Dibutyl Phthalate] affects the methylation of MAT2A promoter (PMID 23359474)
- [the compound co-treated with bisphenol F co-treated with bisphenol S] results in decreased expression of MATK mRNA (PMID 36041667)
- [the compound co-treated with Estradiol] results in increased expression of MATN2 mRNA (PMID 26496021)
- [the compound co-treated with Genistein] results in increased methylation of MB gene (PMID 28505145)
- [the compound co-treated with bisphenol F co-treated with bisphenol S] results in increased expression of MBD2 mRNA (PMID 36041667)
- [Testosterone co-treated with Estradiol] promotes the reaction [the compound results in increased expression of MBD2 mRNA] (PMID 22109888)
- [Dietary Fats co-treated with the compound] results in decreased expression of MBD3 (PMID 34684636)
- [the compound co-treated with Estradiol] results in increased expression of MBOAT2 mRNA (PMID 26496021)
- [the compound co-treated with bisphenol F co-treated with bisphenol S] results in increased expression of MBOAT7 mRNA (PMID 36041667)
- [the compound co-treated with Genistein] results in decreased methylation of MBOAT7 gene (PMID 28505145)
- Fulvestrant inhibits the reaction [the compound results in decreased expression of MBP protein] (PMID 27364615)
- [the compound co-treated with bisphenol F co-treated with bisphenol S] results in increased expression of MBTPS1 mRNA (PMID 36041667)
- [the compound co-treated with bisphenol F co-treated with bisphenol S] results in decreased expression of MBTPS2 mRNA (PMID 36041667)
- [Dietary Fats co-treated with the compound] results in decreased expression of MC4R mRNA (PMID 35945320)
- [Dietary Fats co-treated with the compound] results in decreased expression of MC4R protein (PMID 35945320)
- [the compound co-treated with bisphenol F co-treated with bisphenol S] results in increased expression of MCCC2 mRNA (PMID 36041667)
- [the compound co-treated with Estradiol] results in increased expression of MCF2L mRNA (PMID 26496021)
- [the compound co-treated with Genistein] results in increased methylation of MCM6 gene (PMID 28505145)
- [the compound co-treated with bisphenol F co-treated with bisphenol S] results in increased expression of MCM7 mRNA (PMID 36041667)
- [the compound co-treated with Diethylhexyl Phthalate co-treated with Dibutyl Phthalate] affects the methylation of MCOLN1 promoter (PMID 23359474)
- [the compound co-treated with Genistein] results in increased methylation of MCPT10 gene (PMID 28505145)
- [the compound co-treated with bisphenol F co-treated with bisphenol S] results in decreased expression of MCRS1 mRNA (PMID 36041667)
- [the compound co-treated with enzacamene co-treated with octylmethoxycinnamate co-treated with butylparaben co-treated with Androgen Antagonists co-treated with Acetaminophen] results in decreased expression of MDGA2 mRNA (PMID 25607892)
- [the compound co-treated with enzacamene co-treated with octylmethoxycinnamate co-treated with butylparaben] results in increased expression of MDGA2 mRNA (PMID 25607892)
- [the compound co-treated with Estradiol] results in decreased expression of MDH1 mRNA (PMID 26496021)
- the compound promotes the reaction [NG-Nitroarginine Methyl Ester results in decreased activity of MDH2 protein] (PMID 38029875)
- [the compound co-treated with bisphenol F co-treated with bisphenol S] results in increased expression of MDK mRNA (PMID 36041667)
- [the compound co-treated with Estradiol] results in decreased expression of MDM1 mRNA (PMID 26496021)
- [the compound co-treated with tributyltin] results in increased expression of ME3 mRNA (PMID 31129395)
- [the compound co-treated with bisphenol F co-treated with bisphenol S] results in decreased expression of MEAF6 mRNA (PMID 36041667)
- the compound promotes the reaction [MECP2 protein binds to SLC12A5 promoter] (PMID 23440186)
- [the compound co-treated with bisphenol F co-treated with bisphenol S] results in decreased expression of MED12L mRNA (PMID 36041667)
- [the compound co-treated with Testosterone] results in increased expression of MED12L mRNA (PMID 26496021)
- [the compound co-treated with tributyltin] results in decreased expression of MED12L mRNA (PMID 31129395)
- [the compound co-treated with bisphenol F co-treated with bisphenol S] results in increased expression of MED13L mRNA (PMID 36041667)
- [the compound co-treated with tributyltin] results in increased expression of MED18 mRNA (PMID 31129395)
- [the compound co-treated with bisphenol F co-treated with bisphenol S] results in decreased expression of MED25 mRNA (PMID 36041667)
- [the compound co-treated with Genistein] results in increased methylation of MED27 gene (PMID 28505145)
- [the compound co-treated with Testosterone] results in increased expression of MED27 mRNA (PMID 26496021)

Compound: bisphenol A (MeSH C006780)
